L-Tyrosine
KEGG compound C00082
Also called: (S)-3-(p-Hydroxyphenyl)alanine; (S)-2-Amino-3-(p-hydroxyphenyl)propionic acid; Tyrosine

[Properties]
  Formula: C9H11NO3
  Exact mass: 181.0739
  Mol weight: 181.19

[Reactions]
  Oxygen + 2 L-Tyrosine <=> 2 3,4-Dihydroxy-L-phenylalanine (R00031, EC 1.10.3.1, 1.14.18.1)
  L-Tyrosine + H2O <=> Phenol + Pyruvate + Ammonia (R00728, EC 4.1.99.2)
  L-Tyrosine + H2O + Oxygen <=> 3-(4-Hydroxyphenyl)pyruvate + Ammonia + Hydrogen peroxide (R00729, EC 1.4.3.2)
  L-Tyrosine + Oxygen + [Reduced NADPH---hemoprotein reductase] <=> N-Hydroxy-L-tyrosine + [Oxidized NADPH---hemoprotein reductase] + H2O (R00730, EC 1.14.14.36)
  L-Tyrosine + Oxygen <=> 3,4-Dihydroxy-L-phenylalanine + H2O (R00731, EC 1.14.18.1)
  L-Arogenate + NAD+ <=> L-Tyrosine + CO2 + NADH + H+ (R00732, EC 1.3.1.43, 1.3.1.79)
  L-Arogenate + NADP+ <=> L-Tyrosine + CO2 + NADPH + H+ (R00733, EC 1.3.1.78, 1.3.1.79)
  L-Tyrosine + 2-Oxoglutarate <=> 3-(4-Hydroxyphenyl)pyruvate + L-Glutamate (R00734, EC 2.6.1.1, 2.6.1.5)
  ATP + L-Tyrosine + L-Arginine <=> AMP + Diphosphate + Kyotorphin (R00735, EC 6.3.2.24)
  L-Tyrosine <=> Tyramine + CO2 (R00736, EC 4.1.1.25, 4.1.1.28)
  L-Tyrosine <=> 4-Coumarate + Ammonia (R00737, EC 4.3.1.23, 4.3.1.25)
  L-Tyrosine <=> 3-Amino-3-(4-hydroxyphenyl)propanoate (R00739, EC 5.4.3.6)
  Tetrahydrobiopterin + L-Phenylalanine + Oxygen <=> Dihydrobiopterin + L-Tyrosine + H2O (R01795, EC 1.14.16.1)
  Tetrahydrobiopterin + L-Tyrosine + Oxygen <=> 3,4-Dihydroxy-L-phenylalanine + Dihydrobiopterin + H2O (R01815, EC 1.14.16.2)
  3,4-Dihydroxy-L-phenylalanine + L-Tyrosine + Oxygen <=> Dopaquinone + 3,4-Dihydroxy-L-phenylalanine + H2O (R02078, EC 1.10.3.1, 1.14.18.1)
  ATP + L-Tyrosine + tRNA(Tyr) <=> AMP + Diphosphate + L-Tyrosyl-tRNA(Tyr) (R02918, EC 6.1.1.1)
  Hydroiodic acid + 3-Iodo-L-tyrosine <=> Iodine + L-Tyrosine (R03539, EC 1.11.1.8)
  ATP + Detyrosinated alpha-tubulin + L-Tyrosine <=> alpha-Tubulin + ADP + Orthophosphate (R04730, EC 6.3.2.25)
  3'-Amino-3'-deoxy-AMP + L-Tyrosine <=> N6,N6,O-Tridemethylpuromycin-5'-phosphate (R05671)
  4-Hydroxyphenylglyoxylate + L-Tyrosine <=> L-4-Hydroxyphenylglycine + 3-(4-Hydroxyphenyl)pyruvate (R06626, EC 2.6.1.103)
  L-Tyrosine + Peptidyl-carrier protein + ATP <=> L-Tyrosyl-[pcp] + AMP + Diphosphate (R06751)
  L-Phenylalanine + Tetrahydrobiopterin + Oxygen <=> L-Tyrosine + 4a-Hydroxytetrahydrobiopterin (R07211, EC 1.14.16.1)
  L-Tyrosine + Tetrahydrobiopterin + Oxygen <=> 3,4-Dihydroxy-L-phenylalanine + 4a-Hydroxytetrahydrobiopterin (R07212, EC 1.14.16.2)
  L-Tyrosine + Betalamic acid <=> Portulacaxanthin II + H2O (R08825)
  L-Tyrosine + Pyruvate <=> 3-(4-Hydroxyphenyl)pyruvate + L-Alanine (R09254, EC 2.6.1.58)
  L-Tyrosine + NADP+ + Iodide <=> 3-Iodo-L-tyrosine + NADPH (R09521, EC 1.21.1.1)
  L-Tyrosine + H2O + NAD+ <=> 3-(4-Hydroxyphenyl)pyruvate + Ammonia + NADH + H+ (R09830, EC 1.4.1.20)
  L-Tyrosine + 2 NADP+ + 2 Iodide <=> 3,5-Diiodo-L-tyrosine + 2 NADPH (R10059, EC 1.21.1.1)
  L-Tyrosine + S-Adenosyl-L-methionine + Reduced acceptor <=> Iminoglycine + 4-Cresol + 5'-Deoxyadenosine + L-Methionine + Acceptor (R10246, EC 4.1.99.19)
  L-Tyrosine + 2 Oxygen + 2 [Reduced NADPH---hemoprotein reductase] <=> (E)-4-Hydroxyphenylacetaldehyde oxime + 2 [Oxidized NADPH---hemoprotein reductase] + 3 H2O + CO2 (R10671, EC 1.14.14.36)
  S-Adenosyl-L-methionine + L-Tyrosine <=> S-Adenosyl-L-homocysteine + 3-Methyl-L-tyrosine (R10964, EC 2.1.1.304)
  Dimethylallyl diphosphate + L-Tyrosine <=> Diphosphate + 4-O-Dimethylallyl-L-tyrosine (R10968, EC 2.5.1.122)
  L-Tyrosine <=> (S)-beta-Tyrosine (R11366, EC 5.4.3.6)
  L-Tyrosine + Oxygen + H2O <=> 4-Hydroxyphenylacetaldehyde + CO2 + Ammonia + Hydrogen peroxide (R11917, EC 4.1.1.108)
  L-Tyrosine + D-Ribulose 5-phosphate <=> (2S)-3-(4-Hydroxyphenyl)-2-isocyanopropanoate + Hydroxyacetone + Formaldehyde + Orthophosphate + H2O (R12150, EC 4.1.99.24)
  5-Amino-6-(1-D-ribitylamino)uracil + L-Tyrosine + S-Adenosyl-L-methionine <=> 5-Amino-5-(4-hydroxybenzyl)-6-(D-ribitylimino)-5,6-dihydrouracil + Iminoglycine + L-Methionine + 5'-Deoxyadenosine (R12161, EC 2.5.1.147)
  L-Tyrosinal + NADP+ + AMP + Diphosphate <=> L-Tyrosine + NADPH + H+ + ATP (R12235, EC 1.2.1.101)
  L-Phenylalanine + Tetrahydropteridine + Oxygen <=> L-Tyrosine + 4a-Hydroxy-5,6,7,8-tetrahydropteridine (R12540, EC 1.14.16.1)
  L-Tyrosine + Tetrahydropteridine + Oxygen <=> 3,4-Dihydroxy-L-phenylalanine + 4a-Hydroxy-5,6,7,8-tetrahydropteridine (R12541, EC 1.14.16.2)
  L-Tyrosine + Hydrogen peroxide <=> 3,4-Dihydroxy-L-phenylalanine + H2O (R12611, EC 1.11.2.6)
  L-Tyrosine <=> Phenol + Dehydroalanine (R12759, EC 4.1.99.2)
  L-Tyrosine + NADPH + Oxygen + H+ <=> 3,4-Dihydroxy-L-phenylalanine + NADP+ + H2O (R13031, EC 1.14.-.-)
  Met-Arg-Tyr-Leu-His + Nitric oxide + Oxygen + Reduced ferredoxin + H+ <=> Met-Arg-(3-NO2)-Tyr-Leu-His + H2O + Oxidized ferredoxin (R13422, EC 1.14.15.42)

[Pathways]
  Ubiquinone and other terpenoid-quinone biosynthesis (map00130)
  Monobactam biosynthesis (map00261)
  Tyrosine metabolism (map00350)
  Phenylalanine metabolism (map00360)
  Phenylalanine, tyrosine and tryptophan biosynthesis (map00400)
  Novobiocin biosynthesis (map00401)
  Cyanoamino acid metabolism (map00460)
  Methane metabolism (map00680)
  Thiamine metabolism (map00730)
  Phenylpropanoid biosynthesis (map00940)
  Isoquinoline alkaloid biosynthesis (map00950)
  Betalain biosynthesis (map00965)
  Aminoacyl-tRNA biosynthesis (map00970)
  Biosynthesis of various other secondary metabolites (map00997)
  Biosynthesis of various antibiotics (map00998)
  Biosynthesis of various plant secondary metabolites (map00999)
  Biosynthesis of vancomycin group antibiotics (map01055)
  Biosynthesis of enediyne antibiotics (map01059)
  Biosynthesis of plant secondary metabolites (map01060)
  Biosynthesis of alkaloids derived from shikimate pathway (map01063)
  Metabolic pathways (map01100)
  Biosynthesis of secondary metabolites (map01110)
  2-Oxocarboxylic acid metabolism (map01210)
  Biosynthesis of amino acids (map01230)
  Biosynthesis of cofactors (map01240)
  Dopaminergic synapse (map04728)
  Melanogenesis (map04916)
  Prolactin signaling pathway (map04917)
  Protein digestion and absorption (map04974)
  Parkinson disease (map05012)
  Cocaine addiction (map05030)
  Amphetamine addiction (map05031)
  Alcoholism (map05034)
  Central carbon metabolism in cancer (map05230)

[Modules]
  Tyrosine biosynthesis, chorismate => HPP => tyrosine (M00025)
  Monolignol biosynthesis, phenylalanine/tyrosine => monolignol (M00039)
  Tyrosine biosynthesis, chorismate => arogenate => tyrosine (M00040)
  Catecholamine biosynthesis, tyrosine => dopamine => noradrenaline => adrenaline (M00042)
  Thyroid hormone biosynthesis, tyrosine => triiodothyronine/thyroxine (M00043)
  Tyrosine degradation, tyrosine => homogentisate (M00044)
  Thiamine biosynthesis, prokaryotes, AIR (+ DXP/tyrosine) => TMP/TPP (M00127)
  Cyanogenic glycoside biosynthesis, tyrosine => dhurrin (M00369)
  C-1027 beta-amino acid moiety biosynthesis, tyrosine => 3-chloro-4,5-dihydroxy-beta-phenylalanyl-PCP (M00827)
  Maduropeptin beta-hydroxy acid moiety biosynthesis, tyrosine => 3-(4-hydroxyphenyl)-3-oxopropanoyl-PCP (M00828)
  Puromycin biosynthesis, ATP => puromycin (M00889)
  Methanofuran biosynthesis (M00935)
  Betacyanin biosynthesis, L-tyrosine => amaranthin (M00961)
  Paerucumarin biosynthesis, tyrosine => paerucumarin (M01068)
  Mescaline biosynthesis, tyrosine => mescaline (M01072)

[Networks]
  Phenylalanine and tyrosine metabolism (nt06016)
  Dopamine and serotonin metabolism (nt06028)
  TRH-TSH-TH signaling (nt06322)
  Parkinson disease (nt06463)
  Neuroactive ligand signaling (nt06544)

[Classification]
  Compounds with biological roles > Peptides > Amino acids > Common amino acids

[Comment]
  Same as: D00022

[Cross-references]
  CAS: 60-18-4
  PubChem: 3382
  ChEBI: 17895
  KNApSAcK: C00001397
  PDB-CCD: TYR[PDBj]
  J-GLOBAL: J9.173A
